MNXR170515: reaction in the MetaNetX namespace

Reaction: reduced [NADPH--hemoprotein reductase] (MNXM1090405) + ent-cassa-12,15-dien-2beta-ol (MNXM147757) + O2 (MNXM735438) = oxidized [NADPH--hemoprotein reductase] (MNXM1090406) + ent-cassa-12,15-dien-2beta,3beta-ol (MNXM745662) + H2O (WATER)
Not balanced or not checked.
Compounds:
- reduced [NADPH--hemoprotein reductase] (MNXM1090405; rheaG:11964)
- ent-cassa-12,15-dien-2beta-ol (MNXM147757; chebi:138967), C20H32O, charge 0, SMILES C=CC1=CC[C@@H]2[C@H](CC[C@@H]3C(C)(C)C[C@H](O)C[C@@]23C)[C@@H]1C
- O2 (MNXM735438; chebi:15379), O2, charge 0, SMILES O=O
- oxidized [NADPH--hemoprotein reductase] (MNXM1090406; rheaG:11965)
- ent-cassa-12,15-dien-2beta,3beta-ol (MNXM745662; chebi:138968), C20H32O2, charge 0, SMILES C=CC1=CC[C@@H]2[C@H](CC[C@@H]3C(C)(C)[C@H](O)[C@H](O)C[C@@]23C)[C@@H]1C
- H2O (WATER; mnx:WATER), H2O, charge 0, SMILES [H]O[H]

The same reaction in each source database:
- Rhea 55496: ent-cassa-12,15-dien-2beta-ol + reduced [NADPH--hemoprotein reductase] + O2 = ent-cassa-12,15-dien-2beta,3beta-ol + oxidized [NADPH--hemoprotein reductase] + H2O + H(+)
